# 2-Oxooctadecanoic acid
KEGG compound C00869
Also called: 2-Oxostearate

Properties:
- Formula: C18H34O3
- Exact mass: 298.2508
- Mol weight: 298.4608

Reactions:
- (R)-2-Hydroxystearate + NAD+ <=> 2-Oxooctadecanoic acid + NADH + H+ (R03021, EC 1.1.1.98)
- (S)-2-Hydroxystearate + NAD+ <=> 2-Oxooctadecanoic acid + NADH + H+ (R03022, EC 1.1.1.99)

Classification:
- Lipids > FA  Fatty acyls > FA01 Fatty Acids and Conjugates > FA0106 Oxo fatty acids
- Lipids > FA  Fatty acyls > FA02 Octadecanoids > FA0200 Other Octadecanoids

Cross-references:
- PubChem: 4126
- ChEBI: 17162 30820
- LIPIDMAPS: LMFA02000262
- 3DMET: B00194
- NIKKAJI: J206.201A
